Drug: Bafisontamab (USAN/INN)
KEGG drug D12809

Properties:
* Formula: C10544H16326N2794O3340S70
* Exact mass: 237767.4001
* Mol weight: 237913.84
* Type: Peptide Bispecific antibody
* Sequence: (A chain) DIQMTQSPSS VSASVGDRVT ITCRASQGIN TWLAWYQQKP GKAPKLLIYA ASSLKSGVPS RFSGSGSGTD FTLTISSLQP EDFATYYCQQ ANSFPLTFGG GTKVEIKRTV AAPSVFIFPP SDEQLKSGTA SVVCLLNNFY PREAKVQWKV DNALQSGNSQ ESVTEQDSKD STYSLSSTLT LSKADYEKHK VYACEVTHQG LSSPVTKSFN RGECQVQLQE SGPGLVKPSE TLSLTCTVSG GSVSSGDYYW TWIRQSPGKG LEWIGHIYYS GNTNYNPSLK SRLTISIDTS KTQFSLKLSS VTAADTAIYY CVRDRVTGAF DIWGQGTMVT VSSASTKGPS VFPLAPSSKS TSGGTAALGC LVKDYFPEPV TVSWNSGALT SGVHTFPAVL QSSGLYSLSS VVTVPSSSLG TQTYICNVNH KPSNTKVDKK VEPKSCDKTH TCPPCPAPEL LGGPSVFLFP PKPKDTLMIS RTPEVTCVVV DVSHEDPEVK FNWYVDGVEV HNAKTKPREE QYNSTYRVVS VLTVLHQDWL NGKEYKCKVS NKALPAPIEK TISKAKGQPR EPQVYTLPPS REEMTKNQVS LTCLVKGFYP SDIAVEWESN GQPENNYKTT PPVLDSDGSF FLYSKLTVDK SRWQQGNVFS CSVMHEALHN HYTQKSLSLS PGK (B chain) QVQLVQSGAE VKKPGASVKV SCKASGYTFT SYGFSWVRQA PGQGLEWMGW ISASNGNTYY AQKLQGRVTM TTDTSTSTAY MELRSLRSDD TAVYYCARVY ADYADYWGQG TLVTVSSAST KGPSVFPLAP SSKSTSGGTA ALGCLVKDYF PEPVTVSWNS GALTSGVHTF PAVLQSSGLY SLSSVVTVPS SSLGTQTYIC NVNHKPSNTK VDKKVEPKSC (C chain) DIQMTQSPSS LSASVGDRVT ITCQASQDIS NYLNWYQQKP GKAPKLLIYD ASNLETGVPS RFSGSGSGTD FTFTISSLQP EDIATYFCQH FDHLPLAFGG GTKVEIKRTV AAPSVFIFPP SDEQLKSGTA SVVCLLNNFY PREAKVQWKV DNALQSGNSQ ESVTEQDSKD STYSLSSTLT LSKADYEKHK VYACEVTHQG LSSPVTKSFN RGEC (Disulfide biridge: A23-A88, A134-A194, A214-B220, A236-A311, A360-A416, A436-C214, A442-A'442, A445-A'445, A477-A537, A583-A641, A'23-A'88, A'134-A'194, A'214-B'220, A'236-A'311, A'360-A'416, A'436-C'214, A'477-A'537, A'583-A'641, B22-B96, B144-B200, B'22-B'96, B'144-B'200, C23-C88, C134-C194, C'23-C'88, C'134-C'194)

Efficacy:
* Antineoplastic, Immunomodulator

Targets:
* MET
* EGFR

Pathways of the targets:
* MAPK signaling pathway (hsa04010)
* Ras signaling pathway (hsa04014)
* Rap1 signaling pathway (hsa04015)
* PI3K-Akt signaling pathway (hsa04151)
* Pathways in cancer (hsa05200)

Classification:
* Target-based classification of drugs > Protein kinases > Receptor tyrosine kinases (RTK) > EGFR family > EGFR
* Target-based classification of drugs > Protein kinases > Receptor tyrosine kinases (RTK) > MET family > MET

Cross-references:
* CAS: 2437210-79-0
* PubChem: 497621222
